Category: kallikrein
Organism: Homo sapiens
Source: HGNC, functional category of intercellular communication
Parent category: extracellular peptidase

Members (16):
KLK1, KLK10, KLK11, KLK12, KLK13, KLK14, KLK15, KLK2, KLK3, KLK4, KLK5, KLK6, KLK7, KLK8, KLK9, KLKB1